Dormancy and Sporulation

ModelSEED model template for fungi. Each reaction is followed by the functional roles that bring it into a model.

2 H+ + 2 O2- => O2 + H2O2 (rxn00206; conditional)
  requires: Manganese superoxide dismutase (EC 1.15.1.1) OR Superoxide dismutase [Fe] (EC 1.15.1.1) OR Superoxide dismutase [Cu-Zn] precursor (EC 1.15.1.1) OR Superoxide dismutase [Mn] (EC 1.15.1.1) OR Superoxide dismutase [Cu-Zn] (EC 1.15.1.1)